phenyllactate glucosyltransferase
Rhea reaction RHEA:85407

Enzyme classification: EC 2.4.1.399, phenyllactate glucosyltransferase
Equation: (R)-3-phenyllactate + UDP-alpha-D-glucose = (R)-3-phenyllactyl-beta-D-glucose + UDP
Left side:
- (R)-3-phenyllactate: CHEBI:11009; formula C9H9O3, charge -1; SMILES O=C([O-])[C@H](O)Cc1ccccc1
- UDP-alpha-D-glucose [UDP-α-D-glucose(2−)]: CHEBI:58885; formula C15H22N2O17P2, charge -2; SMILES O=c1ccn([C@@H]2O[C@H](COP(=O)([O-])OP(=O)([O-])O[C@H]3O[C@H](CO)[C@@H](O)[C@H](O)[C@H]3O)[C@@H](O)[C@H]2O)c(=O)[nH]1
Right side:
- (R)-3-phenyllactyl-beta-D-glucose [(R)-3-phenyllactyl-β-D-glucose]: CHEBI:234340; formula C15H20O8, charge 0; SMILES O=C(O[C@@H]1O[C@H](CO)[C@@H](O)[C@H](O)[C@H]1O)[C@H](O)Cc1ccccc1
- UDP [UDP(3−)]: CHEBI:58223; formula C9H11N2O12P2, charge -3; SMILES O=c1ccn([C@@H]2O[C@H](COP(=O)([O-])OP(=O)([O-])[O-])[C@@H](O)[C@H]2O)c(=O)[nH]1
Reaction SMILES (left to right): O=C([O-])[C@H](O)CC1=CC=CC=C1.O=C1C=CN([C@@H]2O[C@H](COP(=O)([O-])OP(=O)([O-])O[C@H]3O[C@H](CO)[C@@H](O)[C@H](O)[C@H]3O)[C@@H](O)[C@H]2O)C(=O)N1>>O=C(O[C@@H]1O[C@H](CO)[C@@H](O)[C@H](O)[C@H]1O)[C@H](O)CC1=CC=CC=C1.O=C1C=CN([C@@H]2O[C@H](COP(=O)([O-])OP(=O)([O-])[O-])[C@@H](O)[C@H]2O)C(=O)N1
Status: approved, chemically balanced.
Cross-references: MetaCyc RXN-22720; KEGG R12916

Enzymes curated in Swiss-Prot (1 proteins, 1 organisms):
- Atropa belladonna (Belladonna) (Deadly nightshade): UGT1, Phenyllactate UDP-glucosyltransferase 1 (A0A3B6XRM0; physiological direction left-to-right; experimental; PMID:31705812)

Literature: PMID:31705812
